HNRNPA1P10 (Homo sapiens): relations recorded in Comparative Toxicogenomics Database

HNRNPA1P10 is affected by bisphenol A [PMID 29275510, 30903817, 33670352]; perfluorooctanoic acid [PMID 36326898].